Pabpc1: innate immunity interactions
Curated in InnateDB. Organism: Mus musculus.

- Eed interacts with Pabpc1 (physical association). coimmunoprecipitation, stem cell, embryo, PMID 24457600; affinity chromatography technology, PMID 24457600